NUP60, Nup60p (Saccharomyces cerevisiae S288c)
==============================================

Lipid-related gene in the LIPID MAPS Proteome Database (LMP007533). Gene ID 851263. UniProt P39705.

Synonyms: -
Alternate names: Nup60p
Function: Functions as a component of the nuclear pore complex (NPC). NPC components, collectively referred to as nucleoporins (NUPs), can play the role of both NPC structural components and of docking or interaction partners for transiently associated nuclear transport factors. Active directional transport is assured by both, a Phe-Gly (FG) repeat affinity gradient for these transport factors across the NPC and a transport cofactor concentration gradient across the nuclear envelope (GSP1 and GSP2 GTPases associated predominantly with GTP in the nucleus, with GDP in the cytoplasm). {ECO:0000269 PubMed:11387327, ECO:0000269 PubMed:11535617, ECO:0000269 PubMed:12604785, ECO:0000269 PubMed:15039779}.
Ptm: Phosphorylated by CDC28. {ECO:0000269 PubMed:14574415, ECO:0000269 PubMed:17287358, ECO:0000269 PubMed:17330950, ECO:0000269 PubMed:18407956, ECO:0000269 PubMed:19779198}.
Subcellular Location: Nucleus, nuclear pore complex. Nucleus membrane; Peripheral membrane protein; Nucleoplasmic side. Note=Nuclear basket.
Subunit: The nuclear pore complex (NPC) constitutes the exclusive means of nucleocytoplasmic transport. NPCs allow the passive diffusion of ions and small molecules and the active, nuclear transport receptor-mediated bidirectional transport of macromolecules such as proteins, RNAs, ribonucleoparticles (RNPs), and ribosomal subunits across the nuclear envelope. The 55-60 MDa NPC is composed of at least 31 different subunits: ASM4, CDC31, GLE1, GLE2, NDC1, NIC96, NSP1, NUP1, NUP2, NUP100, NUP116, NUP120, NUP133, NUP145, NUP157, NUP159, NUP170, NUP188, NUP192, NUP42, NUP49, NUP53, NUP57, NUP60, NUP82, NUP84, NUP85, POM152, POM34, SEH1 and SEC1. Due to its 8-fold rotational symmetry, all subunits are present with 8 copies or multiples thereof. Binds to NUP1 and NUP2 forming the nuclear basket and the distal ring. The interaction with NUP2 is GSP1-GTP-dependent. Interacts through its FG repeats with karyopherins, such as KAP123 and KAP95-SRP1 (KAP60). Also interacts with GSP1-GTP and SRM1 (PRP20), where NUP60 reduces SRM1 activity, thus inhibiting GSP1 guanine nucleotide dissociation. {ECO:0000269 PubMed:11535617}.
GO function: nucleocytoplasmic transporter activity (IGI); phospholipid binding (IDA); structural constituent of nuclear pore (IMP)
GO process: chromatin silencing at silent mating-type cassette (IMP); chromosome organization (IMP); double-strand break repair (IMP); intracellular mRNA localization (IMP); mRNA export from nucleus in response to heat stress (IMP); NLS-bearing protein import into nucleus (IMP); nucleocytoplasmic transport (IMP); poly(A)+ mRNA export from nucleus (IMP); posttranscriptional tethering of RNA polymerase II gene DNA at nuclear periphery (IMP); protein export from nucleus (IMP); regulation of protein desumoylation (IGI); telomere tethering at nuclear periphery (IMP); transcription-dependent tethering of RNA polymerase II gene DNA at nuclear periphery (IMP)
GO component: cytosol (IDA); nuclear pore (IDA); nuclear pore central transport channel (IDA); nuclear pore nuclear basket (IDA); nucleus (IDA)